Regulated operon: antE
Organism: Bacillus subtilis 168
Source: DBTBS 4.1

Genes
Genes Synonyms Direction Genome position Function COG ID
antE
+ 2602979..2603275

 

Operon evidence: transcription terminator probe vector
Reference: Wang LF, et al. (1999)
Comments: The antE coding region overlaps the dnaG gene located on the opposite strand; the terminator is located between dnaG and yqxD. The stem-loop contains a sequence of three mismatched basepairs.

Promoters

Binding factor Regulation Location Absolute position Binding seq.(cis-element) Experimental evidence
SigA Promoter -38:+5 2602931..2602973 CTTTTGTATTTATTAACAAATGATGGTAAAATTTCTTCAGGAG Wang LF, et al. (1999): S1

Terminator

Terminator sequence Absolute position Position from stop codon Free energy [kcal/mol] Downstream of
CTTTAGTGCAAAATCCCTTCATCGTTCGACAGGATTTTTTGCAGCAGTG
             >>>>>>>       <<<<<<<
2603384..2603404
109..129
-4.5
antE
